Candidate Mus musculus genes, from OCR of the figure and alias matching: Apba1, Jak1, Stat3

Caption: Proposed mechanism of miR-4284 inhibition via the APBA1/JAK1/STAT3 signaling pathway. miR-4284 inhibition upregulates APBA1 expression, enhancing JAK1/STAT3 signaling. Increased APBA1 expression reduces Aβ accumulation and mitigates AD pathology. Additionally, activated p-STAT3 translocates to the nucleus, promoting the transcription of anti-apoptotic and anti-inflammatory markers. These effects highlight the therapeutic potential of miR-4284 inhibition in in vitro and in vivo AD models
Paper: Inhibition of miR-4284 could reduce apoptosis and neuroinflammation by targeting APBA1/JAK1/STAT3 signaling in Alzheimer’s disease. Jiyun Choi, et al. Cell Biosci. 2025;15(NA). PMC12579414, F9
Pathway figure: MiR-4284 inhibition via the APBA1/JAK1/STAT3 signaling pathway
